1-azakenpaullone
Type: synthetic organic

Targets:
1. cyclin dependent kinase 1 [CDK1] (inhibitor, inhibition; pIC50 5.7; human; PMID 14698171)
2. cyclin dependent kinase 5 [CDK5] (inhibitor, inhibition; pIC50 5.4; human; PMID 14698171)
3. glycogen synthase kinase 3 beta [GSK3B] (inhibitor, inhibition; pIC50 7.7; human; PMID 14698171)